MetaCyc pathway: toyocamycin biosynthesis

5 reactions in ModelSEED biochemistry, ordered through shared intermediates.

1. rxn22469 | 5-phospho-alpha-D-ribose-1-preQ0 reductase | NADP + NH3 + [(1R,2R,3S,4S)-4-{5-cyano-4-oxo-3H-pyrrolo[2,3-d]pyrimidin-7-yl}-2,3-dihydroxycyclopentyl]methyl phosphate <=> NADPH + H+ + 5-phospho-alpha-D-ribose-1-preQ0 | EC 1.7.1.-
2. rxn22468 | RXN-12150.c | PPi + 5-phospho-alpha-D-ribose-1-preQ0 <=> PRPP + 7-Cyano-7-deazaguanine | EC 2.4.2.-; dG'0 6.6 +/- 0.6 kcal/mol (eQuilibrator)
3. rxn22470 | succinylo-toyocamycin phosphate synthase | GTP + L-Aspartate + [(1R,2R,3S,4S)-4-{5-cyano-4-oxo-3H-pyrrolo[2,3-d]pyrimidin-7-yl}-2,3-dihydroxycyclopentyl]methyl phosphate <=> Phosphate + GDP + H+ + 2-({5-cyano-7-[(1S,2S,3R,4R)-2,3-dihydroxy-4-[(phosphonatooxy)methyl]cyclopentyl]-3H,4H-pyrrolo[2,3-d]pyrimidin-4-yl}amino)butanedioate | EC 6.3.4.-
4. rxn22471 | succinylo-toyocamycin phosphate lyase | 2-({5-cyano-7-[(1S,2S,3R,4R)-2,3-dihydroxy-4-[(phosphonatooxy)methyl]cyclopentyl]-3H,4H-pyrrolo[2,3-d]pyrimidin-4-yl}amino)butanedioate <=> Fumarate + toyocamycin phosphate | EC 4.3.2.-
5. rxn22472 | toyocamycin phosphate phosphatase | H2O + toyocamycin phosphate => Phosphate + ahygroscopin-B | EC 3.1.3.-; dG'0 -3.3 +/- 1.5 kcal/mol (dGPredictor)

Classes: Antibiotic Biosynthesis; Secondary Metabolite Biosynthesis